Text mining of the figure suggests these Homo sapiens genes: GPI, PLCB2, TRPM5

Caption: Signaling through T1R2/T1R3 in type II cells of taste buds, in the gut and in the β cells of the pancreas. In the taste buds, activated T1R2/T1R3 interacts with heterotrimeric G proteins comprising α-gustducin, Gβ3, and Gγ13. After the dissociation of the G protein subunits, the Gβγ subunit interacts with phospholipase C-β2 (PLC-β2), which in turn cleaves phosphatidylinositol 4,5-bisphosphate (PIP2) into inositol 1,4,5-triphosphate (IP3), producing diacylglycerol (DAG). IP3 stimulates Ca2+ release from the endoplasmic reticulum (ER) via type III IP3 receptor activation (IP3-R). The elevated intracellular Ca2+ activates the TRPM5 channel, leading to membrane depolarization, which enables the ATP channel Pannexin-1 (PX1) to open and release ATP, which stimulates efferent nerve fibers. In the gut, the signal transduction pathway is similar to that described in taste buds. The glucose (Glc) stimulation of the T1R2/T1R3 receptor triggers the secretion of two incretins, GLP-1 and GIP, and increases the expression of sodium-glucose cotransporter-1 (SGLT-1) to the plasma membrane. In the β cells of the pancreas, Glc is transported by glucose transporter-2 (GLUT-2). Glycolysis leads to an ATP increase, leading to KATP channel closure, which causes depolarization. This depolarization, in turn, activates the voltage-dependent calcium channel (VDCC), leading to the accumulation of Ca2+ in the cytoplasm and to insulin secretion. The T1R2/T1R3 receptor has been proposed to be implicated in the regulation of insulin secretion. ATP, adenosine triphosphate; GIP, glucose-dependent insulinotropic peptide; GLP-1, glucagon-like peptide-1; TRPM5, transient receptor potential cation channel subfamily M member 5.
Paper: Functional roles of the sweet taste receptor in oral and extraoral tissues. Anni Laffitte, et al. Curr Opin Clin Nutr Metab Care. 2014 Jul;17(4):379-385. PMC4059820, FIGURE 2
Pathway figure: Signaling through T1R2/T1R3 in type II cells of taste buds, in the gut and in the B cells of the pancreas
